Drug: Mesterolone (USAN/INN)
KEGG drug D04947

[Properties]
  Formula: C20H32O2
  Exact mass: 304.2402
  Mol weight: 304.47

[Efficacy]
  Anabolic, Androgen receptor agonist

[Targets]
  NR3C4 (AR)

[Pathways of the targets]
  Oocyte meiosis (hsa04114)

[Interactions]
  Drug interaction

[Class]
  Hormonal agent
  DG01590  Androgen receptor agonist

[Classification]
  Anatomical Therapeutic Chemical (ATC) classification > G GENITO URINARY SYSTEM AND SEX HORMONES > G03 SEX HORMONES AND MODULATORS OF THE GENITAL SYSTEM > G03B ANDROGENS > G03BB 5-androstanon (3) derivatives > G03BB01 Mesterolone
  Drug groups > Hormonal agent > DG01590  Androgen receptor agonist
  Target-based classification of drugs > Nuclear receptors > Estrogen like receptors > 3-Ketosteroid receptor > NR3C4 (AR)

[Comment]
  Androstan derivative
  5alpha-Dihydrotestosterone derivative
  ATC code: G03BB01

[Cross-references]
  CAS: 1424-00-6
  PubChem: 47206693
  LigandBox: D04947
  NIKKAJI: J7.487J
